G-protein coupled receptor Fz/Smo
Organism: Homo sapiens
Source: UniProt family, family

Members (11):
- FZD1, FZD10, FZD2, FZD3, FZD4, FZD5, FZD6, FZD7, FZD8, FZD9, SMO